Text mining of the figure suggests these Homo sapiens genes: TNF, FAS, BID, BAX, ATF4

Caption: Pathways of apoptosis. A: Mitochondrial pathway: When the inside of the cell is stimulated, pro-apoptotic proteins such as Bax and Bak are activated and inserted into the mitochondrial membrane, increasing the permeability of the mitochondrial membrane and releasing cytochrome C into the cytoplasm. Cytochrome C combines with Apaf-1 to form an apoptosome, which recruits and activates Caspase-9, and then activates downstream effector caspases, leading to apoptosis; B: Death receptor pathway: Apoptotic signaling molecules outside the cell, such as tumor necrosis factor-α and FasL, bind to the death receptors on the cell surface to form a death-inducing signaling complex. After Caspase-8 is activated, it directly activates downstream effector caspases to trigger apoptosis. It can also activate the endogenous mitochondrial pathway by cleaving the Bid protein to amplify the apoptotic signal; C: Endoplasmic reticulum pathway: When the endoplasmic reticulum undergoes stress due to the accumulation of misfolded proteins, etc., it initiates the unfolded protein response. Through pathways such as the PERK-eIF2α-ATF4 pathway and the IRE1α pathway, it induces the expression of pro-apoptotic genes. At the same time, the endoplasmic reticulum releases calcium ions into the cytoplasm and activates relevant enzymes, such as Caspase-12, etc., ultimately inducing apoptosis. TNF: Tumor necrosis factor. It was drawn using Figdraw software
Paper: Progress in the application of mesenchymal stem cells to attenuate apoptosis in diabetic kidney disease. Ping Nie, et al. World J Diabetes. 2025 Jun 15;16(6). PMC12179905, F1
Pathway figure: Pathways of apoptosis
